Tryptophan metabolism in an organism that the file does not name
Subsystem of OptFlux repository model iCyh755, a genome-scale metabolic model of an organism that the file does not name. It holds 9 reactions and 5 genes.
The model file names no subsystems; reactions are grouped by the subsystem or pathway that their identifiers have in BiGG, VMH, KEGG or MetaCyc, so a group may be only a fragment of its pathway.

1. Aryl-formylamine amidohydrolase, EC 3.5.1.9
   H2O + 5-Hydroxy-N-formylkynurenine ⇌ H+ + Formate + 5-Hydroxykynurenine  (cytosol)
   Genes: Cyan8802_0047

2. N-Formyl-L-kynurenine amidohydrolase, EC 3.5.1.9
   H2O + N-Formylkynurenine ⇌ H+ + Formate + L-Kynurenine  (cytosol)
   Genes: Cyan8802_0047

3. N-Formylanthranilate amidohydrolase, EC 3.5.1.9
   H2O + Formylanthranilate ⇌ H+ + Formate + Anthranilate  (cytosol)
   Genes: Cyan8802_0047

4. L-Kynurenine,NADPH:oxygen oxidoreductase (3-hydroxylating), EC 1.14.13.9
   O2 + H+ + NADPH + L-Kynurenine → H2O + NADP + 3-Hydroxy-L-kynurenine  (cytosol)
   Genes: Cyan8802_0841

5. 5-Hydroxykynurenamine decarboxy-lyase, EC 4.1.1.28
   H+ + 5-Hydroxykynurenine → CO2 + 5-Hydroxykynurenamine  (cytosol)
   Genes: Cyan8802_0909

6. 5-Hydroxy-L-tryptophan decarboxy-lyase, EC 4.1.1.28
   H+ + 5-Hydroxy-L-tryptophan → CO2 + Serotonin  (cytosol)
   Genes: Cyan8802_0909

7. L-Tryptophan decarboxy-lyase, EC 4.1.1.28
   H+ + L-Tryptophan → CO2 + Tryptamine  (cytosol)
   Genes: Cyan8802_0909

8. L-Tryptophan:oxygen 2-oxidoreductase(decarboxylating), EC 1.13.12.3
   O2 + L-Tryptophan → H2O + CO2 + Indole-3-acetamide  (cytosol)
   Genes: Cyan8802_2643

9. Indol-3-yl-pyruvate carboxy-lyase, EC 4.1.1.74
   H+ + Indolepyruvate → CO2 + Indoleacetaldehyde  (cytosol)
   Genes: Cyan8802_2218

Genes: Cyan8802_0047, Cyan8802_0841, Cyan8802_0909, Cyan8802_2643, Cyan8802_2218